# energy-converting hydrogenase A subunit M
KEGG ortholog K14104
Symbol: ehaM

## Functional classification
* KEGG Orthology (KO) > Not Included in Pathway or Brite > Unclassified: metabolism > Energy metabolism

## Cross-references
* COG: COG4084

## References
* Thauer RK et al. Methanogenic archaea: ecologically relevant differences in energy conservation. Nat Rev Microbiol 6:579-91 (2008) doi:10.1038/nrmicro1931
* Tersteegen A and Hedderich R. Methanobacterium thermoautotrophicum encodes two multisubunit membrane-bound [NiFe] hydrogenases. Transcription of the operons and sequence analysis of the deduced proteins. Eur J Biochem 264:930-43 (1999) doi:10.1046/j.1432-1327.1999.00692.x
* Anderson I et al. Genomic characterization of methanomicrobiales reveals three classes of methanogens. PLoS One 4:e5797 (2009) doi:10.1371/journal.pone.0005797
